KEGG pathway: Glycerophospholipid metabolism

104 reactions in ModelSEED biochemistry, ordered through shared intermediates.

1. rxn03683 | triethanolamine diethanolamine-lyase (acetaldehyde-forming) | Trolamine <=> Acetaldehyde + Diethanolamine | EC 4.3.3.-
2. rxn03682 | diethanolamine ethanolamine-lyase (acetaldehyde-forming) | Acetaldehyde + Aminoethanol => Diethanolamine | EC 4.3.3.-
3. rxn15545 | sn-Glycerol-1-phosphate:NAD 2-oxidoreductase | NAD + DL-Glyceryl 1-phosphate <=> NADH + H+ + Glycerone-phosphate | EC 1.1.1.261; dG'0 5.6 +/- 1.0 kcal/mol (openTECR)
4. rxn00616 | sn-Glycerol-3-phosphate:(acceptor) 2-oxidoreductase | Glycerone-phosphate + FADH2 => FAD + Glycerol-3-phosphate | EC 1.1.5.3, 1.1.99.5
5. rxn00611 | sn-Glycerol-3-phosphate:NAD+ 2-oxidoreductase | NAD + Glycerol-3-phosphate <=> NADH + H+ + Glycerone-phosphate | EC 1.1.1.8, 1.1.1.94; dG'0 5.6 +/- 1.0 kcal/mol (openTECR)
6. rxn05919 | Acyl-CoA:glycerone-phosphate O-acyltransferase | Glycerone-phosphate + Acyl-CoA <=> CoA + Acylglycerone phosphate | EC 2.3.1.42
7. rxn15546 | sn-Glycerol-1-phosphate:NADP 2-oxidoreductase | NADP + DL-Glyceryl 1-phosphate <=> NADPH + H+ + Glycerone-phosphate | EC 1.1.1.261; dG'0 5.9 +/- 0.4 kcal/mol (eQuilibrator)
8. rxn00612 | sn-Glycerol-3-phosphate:NADP+ 2-oxidoreductase | NADP + Glycerol-3-phosphate <=> NADPH + H+ + Glycerone-phosphate | EC 1.1.1.94; dG'0 5.5 +/- 1.5 kcal/mol (dGPredictor)
9. rxn39448 | geranylgeranyl diphosphate:sn-glyceryl phosphate geranylgeranyltransferase | Geranylgeranyl diphosphate + DL-Glyceryl 1-phosphate <=> PPi + sn-3-O-(Geranylgeranyl)glycerol 1-phosphate
10. rxn03114 | Geranylgeranyl diphosphate:sn-3-O-(geranylgeranyl)glycerol 1-phosphate geranylgeranyltransferase | Geranylgeranyl diphosphate + sn-3-O-(Geranylgeranyl)glycerol 1-phosphate <=> PPi + 2,3-Bis-O-(geranylgeranyl)glycerol 1-phosphate | EC 2.5.1.42
11. rxn14345 | CTP:2,3-bis-O-(geranylgeranyl)-sn-glycerol-1-phosphate cytidylyltransferase | CTP + H+ + 2,3-Bis-O-(geranylgeranyl)glycerol 1-phosphate <=> PPi + CDP-2,3-bis-O-(geranylgeranyl)-sn-glycerol | EC 2.7.7.67; dG'0 -3.0 +/- 0.5 kcal/mol (eQuilibrator)
12. rxn25971 | RXN-9996.c | L-Serine + CDP-2,3-bis-O-(geranylgeranyl)-sn-glycerol <=> CMP + H+ + archaetidylserine | EC 2.7.8.38
13. rxn00538 | ethanolamine-phosphate phosphate-lyase (deaminating; acetaldehyde-forming) | H2O + Phosphoethanolamine => Phosphate + NH3 + Acetaldehyde | EC 4.2.3.2; dG'0 -9.5 +/- 0.7 kcal/mol (eQuilibrator)
14. rxn00539 | ethanolamine ammonia-lyase (acetaldehyde-forming) | Aminoethanol => NH3 + Acetaldehyde | EC 4.3.1.7; dG'0 -7.9 +/- 1.2 kcal/mol (Group contribution)
15. rxn00614 | sn-Glycerol-3-phosphate:oxygen 2-oxidoreductase | O2 + Glycerol-3-phosphate => H2O2 + Glycerone-phosphate | EC 1.1.3.21; dG'0 -27.9 +/- 1.0 kcal/mol (Group contribution)
16. rxn00620 | CDPglycerol phosphoglycerohydrolase | H2O + CDPglycerol => CMP + 2 H+ + Glycerol-3-phosphate | EC 3.6.1.16; dG'0 -9.9 +/- 0.6 kcal/mol (eQuilibrator)
17. rxn00621 | CTP:sn-glycerol-3-phosphate cytidylyltransferase | CTP + H+ + Glycerol-3-phosphate <=> PPi + CDPglycerol | EC 2.7.7.39; dG'0 -1.5 +/- 0.5 kcal/mol (eQuilibrator)
18. rxn00751 | ATP:choline phosphotransferase | ATP + Choline <=> ADP + H+ + Phosphocholine | EC 2.7.1.32; dG'0 -4.2 +/- 0.1 kcal/mol (eQuilibrator)
19. rxn01380 | CTP:choline-phosphate cytidylyltransferase | CTP + H+ + Phosphocholine <=> PPi + CDPcholine | EC 2.7.7.15; dG'0 1.0 +/- 0.0 kcal/mol (openTECR)
20. rxn05971 | CDP-choline:1,2-diacyl-sn-glycerol cholinephosphotransferase | CDPcholine + 1,2-Diacyl-sn-glycerol <=> CMP + H+ + Lecithin | EC 2.7.8.2
21. rxn05963 | Phosphatidylcholine phosphatidohydrolase | H2O + Lecithin <=> H+ + Choline + 1,2-diacyl-sn-glycerol 3-phosphate | EC 3.1.4.4
22. rxn00753 | Acetyl-CoA:choline O-acetyltransferase | Acetyl-CoA + Choline <=> CoA + Acetylcholine | EC 2.3.1.6; dG'0 -2.7 +/- 1.5 kcal/mol (openTECR)
23. rxn00754 | Acetylcholine aectylhydrolase | H2O + Acetylcholine => Acetate + H+ + Choline | EC 3.1.1.7, 3.1.1.8; dG'0 -3.7 +/- 0.5 kcal/mol (openTECR)
24. rxn06971 | CDP-diacylglycerol:choline O-phosphatidyltransferase | Choline + CDP-diacylglycerol <=> CMP + H+ + Lecithin | EC 2.7.8.24
25. rxn05964 | Phosphatidylcholine cholinephosphohydrolase | H2O + Lecithin <=> H+ + Phosphocholine + 1,2-Diacyl-sn-glycerol | EC 3.1.4.3
26. rxn04682 | S-Adenosyl-L-methionine:phosphodimethylethanolamine N-methyltransferase | S-Adenosyl-homocysteine + H+ + Phosphocholine => S-Adenosyl-L-methionine + Phosphodimethylethanolamine | EC 2.1.1.103
27. rxn00758 | sn-Glycero-3-phosphocholine glycerophosphohydrolase | H2O + Glycerophosphocholine => H+ + Glycerol-3-phosphate + Choline | EC 3.1.4.2, 3.1.4.46
28. rxn05901 | acyl-CoA:sn-glycerol-3-phosphate 1-O-acyltransferase | H+ + Glycerol-3-phosphate + Acyl-CoA <=> CoA + 1-Acyl-sn-glycerol 3-phosphate | EC 2.3.1.15
29. rxn06233 | R02756 | NADP + 1-Acyl-sn-glycerol 3-phosphate <=> NADPH + 2 H+ + Acylglycerone phosphate | EC 1.1.1.101
30. rxn01071 | ATP:ethanolamine O-phosphotransferase | ATP + Aminoethanol <=> ADP + H+ + Phosphoethanolamine | EC 2.7.1.82
31. rxn01478 | S-Adenosyl-L-methionine:ethanolamine-phosphate N-methyltransferase | S-Adenosyl-L-methionine + Phosphoethanolamine <=> S-Adenosyl-homocysteine + H+ + N-Methylethanolamine phosphate | EC 2.1.1.103
32. rxn04681 | S-Adenosyl-L-methionine:methylethanolamine phosphate N-methyltransferase | S-Adenosyl-L-methionine + N-Methylethanolamine phosphate <=> S-Adenosyl-homocysteine + H+ + Phosphodimethylethanolamine | EC 2.1.1.103
33. rxn01073 | sn-Glycero-3-phosphoethanolamine glycerophosphohydrolase | H2O + Glycerophosphoethanolamine => H+ + Glycerol-3-phosphate + Aminoethanol | EC 3.1.4.2, 3.1.4.46
34. rxn06045 | CDP-diacylglycerol:sn-glycerol-3-phosphate 3-phosphatidyltransferase | Glycerol-3-phosphate + CDP-diacylglycerol <=> CMP + H+ + Phosphatidylglycerophosphate | EC 2.7.8.5
35. rxn06080 | Phosphatidylglycerophosphate phosphohydrolase | H2O + Phosphatidylglycerophosphate <=> Phosphate + Phosphatidylglycerol | EC 3.1.3.27
36. rxn06079 | Phosphatidylglycerol cholinephosphohydrolase | H2O + Phosphatidylglycerol <=> H+ + Glycerol-3-phosphate + 1,2-Diacyl-sn-glycerol | EC 3.1.4.3
37. rxn06092 | CDPethanolamine:1,2-diacylglycerol ethanolaminephosphotransferase | CDPethanolamine + 1,2-Diacyl-sn-glycerol <=> CMP + H+ + Phosphatidylethanolamine | EC 2.7.8.1
38. rxn06086 | Phosphatidylethanolamine phosphatidohydrolase | H2O + Phosphatidylethanolamine <=> H+ + Aminoethanol + 1,2-diacyl-sn-glycerol 3-phosphate | EC 3.1.4.4
39. rxn06043 | CTP:phosphatidate cytidyltransferase | CTP + H+ + 1,2-diacyl-sn-glycerol 3-phosphate <=> PPi + CDP-diacylglycerol | EC 2.7.7.41
40. rxn06041 | CDP-diacylglycerol phosphatidylhydrolase | H2O + CDP-diacylglycerol <=> CMP + 2 H+ + 1,2-diacyl-sn-glycerol 3-phosphate | EC 3.6.1.26
41. rxn06138 | 1,2-diacyl-sn-glycerol 3-phosphate phosphohydrolase | H2O + 1,2-diacyl-sn-glycerol 3-phosphate <=> Phosphate + 1,2-Diacyl-sn-glycerol | EC 3.1.3.4, 3.1.3.81
42. rxn06139 | ATP:1,2-diacylglycerol 3-phosphotransferase | ATP + 1,2-Diacyl-sn-glycerol <=> ADP + H+ + 1,2-diacyl-sn-glycerol 3-phosphate | EC 2.7.1.107
43. rxn06140 | acyl-CoA:1-acyl-sn-glycerol-3-phosphate 2-O-acyltransferase | CoA + 2 H+ + 1,2-diacyl-sn-glycerol 3-phosphate <=> 1-Acyl-sn-glycerol 3-phosphate + Acyl-CoA | EC 2.3.1.51
44. rxn05968 | Acyl-CoA:1-acyl-sn-glycero-3-phosphocholine O-acyltransferase | 2-Lysolecithin + Acyl-CoA <=> CoA + Lecithin | EC 2.3.1.23
45. rxn06098 | Phosphatidylcholine:sterol O-acyltransferase | Sterol + Lecithin <=> 2-Lysolecithin + Steryl ester | EC 2.3.1.43
46. rxn01983 | 1-Acyl-sn-glycero-3-phosphocholine acylhydrolase | H2O + 2-Lysolecithin <=> Carboxylic acid + Glycerophosphocholine | EC 3.1.1.5
47. rxn01479 | CTP:ethanolamine-phosphate cytidylyltransferase | CTP + H+ + Phosphoethanolamine <=> PPi + CDPethanolamine | EC 2.7.7.14; dG'0 0.5 +/- 0.0 kcal/mol (openTECR)
48. rxn01865 | CDPethanolamine:L-serine ethanolaminephosphotransferase | L-Serine + CDPethanolamine <=> CMP + H+ + Serine phosphoethanolamine | EC 2.7.8.4
49. rxn02026 | serine-phosphoethanolamine ethanolaminephosphohydrolase | H2O + Serine phosphoethanolamine => L-Serine + H+ + Phosphoethanolamine | EC 3.1.4.13
50. rxn04683 | Phosphoethanolamine phosphohydrolase | H2O + Phosphoethanolamine <=> Phosphate + Aminoethanol | EC 3.1.3.75; dG'0 7.2 +/- 1.3 kcal/mol (Group contribution)
51. rxn02450 | L-2-Lysophosphatidylethanolamine aldehydohydrolase | H2O + L-1-Lysophosphatidylethanolamine <=> Carboxylic acid + Glycerophosphoethanolamine | EC 3.1.1.5
52. rxn04684 | Phosphocholine phosphohydrolase | H2O + Phosphocholine <=> Phosphate + Choline | EC 3.1.3.75; dG'0 -2.2 +/- 0.1 kcal/mol (openTECR)
53. rxn05969 | Acyl-CoA:2-acyl-sn-glycero-3-phosphocholine O-acyltransferase | 3-Lysolecithin + Acyl-CoA <=> CoA + Lecithin | EC 2.3.1.62
54. rxn07255 | R07377 | L-Serine + Lecithin <=> Choline + ps_BS
55. rxn06090 | Phsophatidyl-L-serine carboxy-lyase | H+ + ps_BS <=> CO2 + Phosphatidylethanolamine | EC 4.1.1.65
56. rxn06087 | Phosphatidylethanolamine ethanolaminephosphohydrolase | H2O + Phosphatidylethanolamine <=> H+ + Phosphoethanolamine + 1,2-Diacyl-sn-glycerol | EC 3.1.4.3
57. rxn05970 | S-Adenosyl-L-methionine:phosphatidyl-N-dimethylethanolamine N-methyltransferase | S-Adenosyl-L-methionine + Phosphatidyl-N-dimethylethanolamine <=> S-Adenosyl-homocysteine + H+ + Lecithin | EC 2.1.1.71
58. rxn15169 | Phosphatidylcholine 2-acylhydrolase | H2O + Lecithin <=> 2-Lysolecithin + Fatty acid | EC 3.1.1.4
59. rxn39361 | 1-Acyl-sn-glycero-3-phosphocholine acylhydrolase | H2O + 2-Lysolecithin <=> Glycerophosphocholine + Fatty acid
60. rxn06044 | CDP-diacylglycerol:L-serine 3-phosphatidyltransferase | L-Serine + CDP-diacylglycerol <=> CMP + H+ + ps_BS | EC 2.7.8.8
61. rxn06562 | Phosphatidylserine 1-acylhydrolase | H2O + ps_BS <=> Carboxylic acid + 2-Acyl-sn-glycero-3-phosphoserine | EC 3.1.1.32
62. rxn06046 | CDP-diacylglycerol:myo-inositol 3-phosphatidyltransferase | L-Inositol + CDP-diacylglycerol <=> CMP + H+ + 1-Phosphatidyl-myo-inositol | EC 2.7.8.11
63. rxn06364 | 1-Phosphatidyl-D-myo-inositol 2-acylhydrolase | H2O + 1-Phosphatidyl-myo-inositol <=> Carboxylic acid + 1-Acylglycerophosphoinositol | EC 3.1.1.52
64. rxn15902 | acyl-CoA:1-acyl-sn-glycero-3-phosphoinositol O-acyltransferase | Acyl-CoA + 1-Acylglycerophosphoinositol <=> CoA + Phosphatidylinositol | EC 2.3.1.-
65. rxn39390 | 1-Phosphatidyl-D-myo-inositol 2-acylhydrolase | H2O + Phosphatidylinositol <=> Carboxylic acid + 1-Acylglycerophosphoinositol
66. rxn06081 | CDP-diacylglycerol:phosphatidylglycerol 3-phosphatidyltransferase | CDP-diacylglycerol + Phosphatidylglycerol <=> CMP + H+ + Cardiolipin | EC 2.7.8.-
67. rxn15906 | cardiolipin acylhydrolase | H2O + Cardiolipin <=> Fatty acid + Monolysocardiolipin | EC 3.1.1.-
68. rxn15905 | R09037 | Acyl-CoA + Monolysocardiolipin <=> CoA + Cardiolipin | EC 2.3.1.-
69. rxn06088 | Phosphatidylethanolamine 2-acylhydrolase | H2O + Phosphatidylethanolamine <=> Carboxylic acid + L-2-Lysophosphatidylethanolamine | EC 3.1.1.4
70. rxn06375 | 1-Acyl-sn-glycero-3-phosphoethanolamine aldehydohydrolase | H2O + L-2-Lysophosphatidylethanolamine <=> Carboxylic acid + Glycerophosphoethanolamine | EC 3.1.1.5
71. rxn06089 | Phosphatidylethanolamine 1-acylhydrolase | H2O + Phosphatidylethanolamine <=> Carboxylic acid + L-1-Lysophosphatidylethanolamine | EC 3.1.1.32
72. rxn06803 | 2-Acyl-sn-glycero-3-phosphoethanolamine O-acyltransferase | L-1-Lysophosphatidylethanolamine + Acyl-[acyl-carrier protein] <=> Phosphatidylethanolamine + ACP | EC 2.3.1.40
73. rxn06091 | S-Adenosyl-L-methionine:phosphatidylethanolamine N-methyltransferase | S-Adenosyl-L-methionine + Phosphatidylethanolamine <=> S-Adenosyl-homocysteine + H+ + Phosphatidyl-N-methylethanolamine | EC 2.1.1.17
74. rxn06376 | S-Adenosyl-L-methionine:phosphatidyl-N-methylethanolamine N-methyltransferase | S-Adenosyl-L-methionine + Phosphatidyl-N-methylethanolamine <=> S-Adenosyl-homocysteine + H+ + Phosphatidyl-N-dimethylethanolamine | EC 2.1.1.71
75. rxn06141 | Acyl-CoA:2-acyl-sn-glycerol-3-phosphate O-acyltransferase | Acyl-CoA + 2-Acyl-sn-glycerol 3-phosphate <=> CoA + 1,2-diacyl-sn-glycerol 3-phosphate | EC 2.3.1.52
76. rxn39330 | 1,2-diacyl-sn-glycerol 3-phosphate phosphohydrolase | H2O + 1,2-diacyl-sn-glycerol 3-phosphate <=> Phosphate + 1,2-Diacyl-sn-glycerol
77. rxn15942 | S-adenosyl-L-methionine:1,2-diacyl-sn-glycerol 3-amino-3-carboxypropyltransferase | S-Adenosyl-L-methionine + 1,2-Diacyl-sn-glycerol <=> H+ + 5-Methylthioadenosine + Diacylglycerylhomoserine
78. rxn15943 | S-adenosylmethionine:diacylglycerylhomoserine N-methyltransferase (diacylglyceryl-N,N,N-trimethylhomoserine-forming) | 3 S-Adenosyl-L-methionine + Diacylglycerylhomoserine <=> 3 S-Adenosyl-homocysteine + 3 H+ + Diacylglyceryl-N,N,N-trimethylhomoserine
79. rxn06706 | Acyl-CoA:1-acyl-sn-glycero-3-phosphoethanolamine O-acyltransferase | CoA + Phosphatidylethanolamine <=> Acyl-CoA + L-2-Lysophosphatidylethanolamine | EC 2.3.1.23
80. rxn07173 | Acyl-CoA:sn-glycerol-3-phosphate 2-O-acyltransferase | Glycerol-3-phosphate + Acyl-CoA <=> CoA + 2-Acyl-sn-glycerol 3-phosphate | EC 2.3.1.198
81. rxn07254 | L-1-phosphatidylethanolamine:L-serine phosphatidyltransferase | L-Serine + Phosphatidylethanolamine <=> Aminoethanol + ps_BS | EC 2.7.8.29
82. rxn39440 | phosphatidylserine 1-acylhydrolase | H2O + ps_BS <=> 2-Acyl-sn-glycero-3-phosphoserine + Fatty acid
83. rxn07267 | R07390 | 2 Phosphatidylglycerol <=> Glycerol + Cardiolipin | EC 2.7.8.-
84. rxn11998 | Geranylgeranyl diphosphate:sn-glyceryl phosphate geranylgeranyltransferase | Glycerol-3-phosphate + Geranylgeranyl diphosphate <=> PPi + sn-3-O-(Geranylgeranyl)glycerol 1-phosphate | EC 2.5.1.41
85. rxn15170 | Phosphatidylcholine 1-acylhydrolase | H2O + Lecithin <=> 3-Lysolecithin + Fatty acid | EC 3.1.1.32
86. rxn15365 | 2-Acyl-sn-glycero-3-phosphocholine acylhydrolase | H2O + 3-Lysolecithin <=> Glycerophosphocholine + Fatty acid | EC 3.1.1.5
87. rxn15302 | Phosphatidylcholine:sterol O-acyltransferase | 3beta-Hydroxysterol + Lecithin <=> 2-Lysolecithin + Steryl ester | EC 2.3.1.43
88. rxn15903 | acyl-CoA:1-acyl-sn-glycero-3-phosphoserine O-acyltransferase | Acyl-CoA + 1-Acyl-sn-glycero-3-phosphoserine <=> CoA + ps_BS | EC 2.3.1.-
89. rxn15904 | acyl-CoA:1-acyl-sn-glycero-3-phosphoglycerol O-acyltransferase | Acyl-CoA + 1-Acyl-sn-glycero-3-phosphoglycerol <=> CoA + Phosphatidylglycerol | EC 2.3.1.-
90. rxn39318 | Phosphatidylglycerol cholinephosphohydrolase | H2O + Phosphatidylglycerol <=> H+ + Glycerol-3-phosphate + 1,2-Diacyl-sn-glycerol
91. rxn16789 | CTP:1,2-diacyl-sn-glycerol 3-phosphotransferase | CTP + 1,2-Diacyl-sn-glycerol <=> H+ + CDP + 1,2-diacyl-sn-glycerol 3-phosphate | EC 2.7.1.174
92. rxn33407 | Diacylglycerol cholinephosphotransferase | CDPcholine + 1,2-Diacyl-sn-glycerol <=> CMP + H+ + Lecithin | EC 2.7.8.2
93. rxn33778 | Phospholipase C | H2O + Lecithin <=> H+ + Phosphocholine + 1,2-Diacyl-sn-glycerol | EC 3.1.4.3
94. rxn39322 | CDPethanolamine:1,2-diacylglycerol ethanolaminephosphotransferase | CDPethanolamine + 1,2-Diacyl-sn-glycerol <=> CMP + H+ + Phosphatidylethanolamine
95. rxn39319 | Phosphatidylethanolamine ethanolaminephosphohydrolase | H2O + Phosphatidylethanolamine <=> H+ + Phosphoethanolamine + 1,2-Diacyl-sn-glycerol
96. rxn39331 | ATP:1,2-diacylglycerol 3-phosphotransferase | ATP + 1,2-Diacyl-sn-glycerol <=> ADP + H+ + 1,2-diacyl-sn-glycerol 3-phosphate
97. rxn39311 | CDP-diacylglycerol:myo-inositol 3-phosphatidyltransferase | L-Inositol + CDP-diacylglycerol <=> CMP + H+ + Phosphatidylinositol
98. rxn39320 | phosphatidylethanolamine 2-acylhydrolase | H2O + Phosphatidylethanolamine <=> L-2-Lysophosphatidylethanolamine + Fatty acid
99. rxn39398 | 1-Acyl-sn-glycero-3-phosphoethanolamine aldehydohydrolase | H2O + L-2-Lysophosphatidylethanolamine <=> Glycerophosphoethanolamine + Fatty acid
100. rxn39321 | phosphatidylethanolamine 1-acylhydrolase | H2O + Phosphatidylethanolamine <=> L-1-Lysophosphatidylethanolamine + Fatty acid
101. rxn39399 | L-2-Lysophosphatidylethanolamine aldehydohydrolase | H2O + L-1-Lysophosphatidylethanolamine <=> Glycerophosphoethanolamine + Fatty acid
102. rxn40157 | 2,3-bis-(O-phytany)l-sn-glycerol 1-phosphate:NAD+ oxidoreductase | 8 NADH + 8 H+ + 2,3-Bis-O-(geranylgeranyl)glycerol 1-phosphate => 8 NAD + 2,3-Bis-(O-phytanyl)-sn-glycerol 1-phosphate | EC 1.3.1.101
103. rxn40163 | 2,3-bis-(O-phytanyl)-sn-glycerol 1-phosphate:acceptor oxidoreductase | A + 2,3-Bis-(O-phytanyl)-sn-glycerol 1-phosphate <=> 2,3-Bis-O-(geranylgeranyl)glycerol 1-phosphate + AH2 | EC 1.3.99.34
104. rxn40158 | 2,3-bis-(O-phytany)l-sn-glycerol 1-phosphate:NADP+ oxidoreductase | 8 NADPH + 8 H+ + 2,3-Bis-O-(geranylgeranyl)glycerol 1-phosphate => 8 NADP + 2,3-Bis-(O-phytanyl)-sn-glycerol 1-phosphate